Schematic diagram illustrates the mechanism by which high Hcy levels promote hypertension
High Hcy regulates fluid shear stress pathway activity through histone H3K79 homocysteinylation in hyperhomocysteinemia-related child hypertension. Baoling Bai, et al. J Transl Med. 2025;23(NA). PMC12065145, F7

The schematic diagram illustrates the mechanism by which high Hcy levels promote hypertension. This occurs through the upregulation of H3K79hcy modifications, thereby epigenetically regulating the expression of TRX, GPX1, and related pathway factors such as NFkB to enhance oxidative stress, or by stimulating inflammation via the upregulation of ICAM1

Automatic matches of the figure's words to Homo sapiens gene names (unchecked): HTL, GPX1, ICAM1
